glucosinolate biosynthesis from trihomomethionine

Organisms with evidence: Arabidopsis thaliana
Source: PlantCyc 17.0

Reaction steps:
1. L-trihomomethionine + 2 dioxygen + 2 reduced [NADPH-hemoprotein reductase] => 3 H2O + CO2 + 2 oxidized [NADPH-hemoprotein reductase] + (E)-6-(methylsulfanyl)hexanal oxime (EC 1.14.14.42; RXNQT-4310)
   enzyme: CYP79F1 trihomomethionine monooxygenase [Arabidopsis thaliana], gene not recorded (protein CYP79F1 monooxygenase); located in endoplasmic reticulum; evidence: PMID 12609033, 11133994. Note: Both CYP79F1 and CYP79F2 are involved in methionine-derived aliphatic glucosinolates biosynthesis. CYP79F1 can metabolize homo, di, tri, tetra, penta, and hexahomomethionine to their corresponding aldoximes, and has higher substrate specificity for di or trihomomethionine. CYP79F2, on the other hand, can only metabolize penta and hexahomomethionine. CYP79F1 knockout plants lack short-chain aliphatic glucosinolates, whereas, CYP79F2 knockouts have reduced level of long-chain aliphatic glucosinolates but unchanged level of short chain glucosinolates. CYP79F1 is highly expressed in rosette, stem and silique. CYP79F2 is highly expressed in root.
2. (E)-6-(methylsulfanyl)hexanal oxime + dioxygen + a reduced [NADPH-hemoprotein reductase] => 1-(methylsulfanyl)-6-aci-nitrohexane + H2O + an oxidized [NADPH-hemoprotein reductase] (RXN-11416)
   enzyme: CYP83A1 6-methylthiohexanaldoxime monooxygenase [Arabidopsis thaliana], gene not recorded (protein CYP83A1 monooxygenase); evidence: PMID 11158532, 12970475, 11553739, 12049923. Note: CYP83A1 metabolizes aldoximes derived from chain-elongated methionine. The Km for these aliphatic aldoximes is in the range of 20 to 150 uM. Both CYP83A1 and CYP83B1 metabolize phenylacetaldoxime. However phenylacetaldoxime is a better substrate for CYP83B1. The Km of CYP83A1 for phenylacetaldoxime is 3-fold higher than that of CYP83B1. The catalytic efficiency (Kcat/Km) of CYP83B1 is 6 times higher than that of CYP83A1. The reaction is thought to involve a carbon-sulfur lyase to form the thiohydroximate from the intermediate alkylthiohydroximate.
3. 1-(methylsulfanyl)-6-aci-nitrohexane + glutathione => (Z)-1-(glutathion-S-yl)-N-hydroxy-ω-(methylsulfanyl)hexan-1-imine + H2O (RXN-11424; spontaneous)
4. (Z)-1-(glutathion-S-yl)-N-hydroxy-ω-(methylsulfanyl)hexan-1-imine + H2O => (Z)-1-(L-cysteinylglycin-S-yl)-N-hydroxy-ω-(methylsulfanyl)hexan-1-imine + L-glutamate (EC 3.4.19.16; RXN-11432)
   no enzyme is linked to this step in the database
5. (Z)-1-(L-cysteinylglycin-S-yl)-N-hydroxy-ω-(methylsulfanyl)hexan-1-imine + H2O => (Z)-1-(L-cystein-S-yl)-N-hydroxy-ω-(methylsulfanyl)hexan-1-imine + glycine (EC 3.4.13.23; RXN-19593)
   no enzyme is linked to this step in the database
6. (Z)-1-(L-cystein-S-yl)-N-hydroxy-ω-(methylsulfanyl)hexan-1-imine + H2O => (Z)-ω-(methylsulfanyl)hexyl-thiohydroximate + pyruvate + ammonium (EC 4.4.1.13; RXNQT-4320)
   enzyme: alkylthiohydroximate C-S lyase [Arabidopsis thaliana], encoded by AT2G20610; evidence: PMID 14871316. Note: Three lines of evidence were shown to indicate SUR1 is a C-S lyase in glucosinolate biosynthesis: 1) in vivo feeding experiment to the SUR1 mutant plant with p-hydroxyphenylacetaldoxime accumulated the expected C-S lyase substrate S-(p-hydroxyphenylacetohydroximoyl)-L-cysteine; 2) the SUR1 mutant accumulates much less of all glucosinolates measured, compared with the wild type plants, including methionine-, tryptophan- and phenylalanine-derived glucosinolates. It indicates that SUR1 is involved in the C-S lyase step for all glucosinolate biosynthesis; 3) the enzyme activity was further confirmed with the recombinant protein in E. coli, with a commonly used C-S lyase substrate djenkolic acid.
7. (Z)-1-(L-cysteinylglycin-S-yl)-N-hydroxy-ω-(methylsulfanyl)hexan-1-imine + H2O => (Z)-ω-(methylsulfanyl)hexyl-thiohydroximate + L-seryl-glycine (EC 4.4.1; RXN-11440)
   enzyme: alkylthiohydroximate C-S lyase [Arabidopsis thaliana], encoded by AT2G20610; evidence: PMID 14871316. Note: Three lines of evidence were shown to indicate SUR1 is a C-S lyase in glucosinolate biosynthesis: 1) in vivo feeding experiment to the SUR1 mutant plant with p-hydroxyphenylacetaldoxime accumulated the expected C-S lyase substrate S-(p-hydroxyphenylacetohydroximoyl)-L-cysteine; 2) the SUR1 mutant accumulates much less of all glucosinolates measured, compared with the wild type plants, including methionine-, tryptophan- and phenylalanine-derived glucosinolates. It indicates that SUR1 is involved in the C-S lyase step for all glucosinolate biosynthesis; 3) the enzyme activity was further confirmed with the recombinant protein in E. coli, with a commonly used C-S lyase substrate djenkolic acid.
   follows step 4
8. UDP-α-D-glucose + (Z)-ω-(methylsulfanyl)hexyl-thiohydroximate => H+ + 5-(methylsulfanyl)pentyl-desulfoglucosinolate + UDP (EC 2.4.1.195; RXNQT-4325)
   enzyme: UDP-glucose:thiohydroximate S-glucosyltransferase [Arabidopsis thaliana], encoded by AT1G24100; evidence: PMID 15584955. Note: The recombinant enzyme was in vitro assayed with the commercially available substrate phenylacetothiohydroximate. And the product was confirmed as the expected desulfobenzylglucosinolate. UGT74B1 does not act with IAA, or salicylic acid. The UGT74B1 mutant accumulates less than half of all glucosinolates measured, compared with the wild type plants, including methionine-, tryptophan- and phenylalanine-derived glucosinolates. It indicates that UGT74B1 is involved in the glucosylation step for all glucosinolate biosynthesis.
   follows step 6
9. 5-(methylsulfanyl)pentyl-desulfoglucosinolate + 3'-phosphoadenylyl-sulfate => adenosine 3',5'-bisphosphate + H+ + glucoberteroin (EC 2.8.2.38; RXNQT-4330)
   enzyme: 5-methylthiopentyldesulfoglucosinolate sulfotransferase [Arabidopsis thaliana], encoded by AtSOT18 (AT1G74090); located in cytoplasm; evidence: PMID 15358770, 16367753, 19077143. Note: Three sulfotransferases have been identified to specifically catalyze the sulfo transferring reaction involved in glucosinolate biosynthesis. Substrate specificity varies among the three genes in the same ecotype (C24) and between ecotypes (C24 versus Col). AtSOT16 (C24) has broad substrate specificities. Tryptophan and phenylalanine-derived desulfoglucosinolates (desulfoGS) are the best substrates. Also accepts methionine-derived desulfoGS of chain length C3, C4, C5, C6, C7 and C8, although at much lower activities. AtSOT17 (C24) has narrow substrate specificities. Does not act upon tryptophan-derived desulfoGS. Phenylalanine-derived benzyldesulfoglucosinolate is the best substrate. Also accepts methionine derived desulfoGS but has a strong preference for longer side chains, C6, C7 and C8. AtSOT18 (C24) also has narrow substrate specificities. Does not act upon tryptophan-derived desulfoGS. Accepts phenylalanine-derived desulfoGS. Also accepts methionine derived desulfoGS but has a strong preference of longer side chains, C6, C7 and C8. AtSOT18 (Col) has broad substrate specificities with trytophan, phenylalanine and methionine-derived desulfoGS. Here the enzyme data of AtSOT18 came from the Col ecotype.
   enzyme: 5-methylthiopentyldesulfoglucosinolate sulfotransferase [Arabidopsis thaliana], encoded by AtSOT16 (AT1G74100); located in cytoplasm; evidence: PMID 15358770, 16367753, 19077143. Note: Three sulfotransferases have been identified to specifically catalyze the sulfo transferring reaction involved in glucosinolate biosynthesis. Substrate specificity varies among the three genes in the same ecotype (C24) and between ecotypes (C24 versus Col). AtSOT16 (C24) has broad substrate specificities. Tryptophan and phenylalanine-derived desulfoglucosinolates (desulfoGS) are the best substrates. Also accepts methionine-derived desulfoGS of chain length C3, C4, C5, C6, C7 and C8, although at much lower activities. AtSOT17 (C24) has narrow substrate specificities. Does not act upon tryptophan-derived desulfoGS. Phenylalanine-derived benzyldesulfoglucosinolate is the best substrate. Also accepts methionine derived desulfoGS but has a strong preference for longer side chains, C6, C7 and C8. AtSOT18 (C24) also has narrow substrate specificities. Does not act upon tryptophan-derived desulfoGS. Accepts phenylalanine-derived desulfoGS. Also accepts methionine derived desulfoGS but has a strong preference of longer side chains, C6, C7 and C8. AtSOT18 (Col) has broad substrate specificities with trytophan, phenylalanine and methionine-derived desulfoGS. Here, the enzyme data of AtSOT16 came from the C24 ecotype.
   enzyme: 5-methylthiopentyldesulfoglucosinolate sulfotransferase [Arabidopsis thaliana], encoded by AtSOT17 (AT1G18590); located in cytoplasm; evidence: PMID 15358770, 16367753, 19077143. Note: Three sulfotransferases have been identified to specifically catalyze the sulfo transferring reaction involved in glucosinolate biosynthesis. Substrate specificity varies among the three genes in the same ecotype (C24) and between ecotypes (C24 versus Col). AtSOT16 (C24) has broad substrate specificities. Tryptophan and phenylalanine-derived desulfoglucosinolates (desulfoGS) are the best substrates. Also accepts methionine-derived desulfoGS of chain length C3, C4, C5, C6, C7 and C8, although at much lower activities. AtSOT17 (C24) has narrow substrate specificities. Does not act upon tryptophan-derived desulfoGS. Phenylalanine-derived benzyldesulfoglucosinolate is the best substrate. Also accepts methionine derived desulfoGS but has a strong preference for longer side chains, C6, C7 and C8. AtSOT18 (C24) also has narrow substrate specificities. Does not act upon tryptophan-derived desulfoGS. Accepts phenylalanine-derived desulfoGS. Also accepts methionine derived desulfoGS but has a strong preference of longer side chains, C6, C7 and C8. AtSOT18 (Col) has broad substrate specificities with trytophan, phenylalanine and methionine-derived desulfoGS. Here the enzyme data of ATSOT17 came from the C24 ecotype.
10. glucoberteroin + dioxygen + NADPH + H+ => glucoalyssin + H2O + NADP+ (EC 1.14.13.237; RXNQT-4335)
   enzyme: 5-methylthiopentylglucosinolate S-oxygenase [Arabidopsis thaliana], encoded by GS-OX3 (AT1G62560), GS-OX1 (AT1G65860), GS-OX2 (AT1G62540)
11. glucoalyssin + dioxygen => glucobrassicanapin + methanesulfonate + H+ (EC 1.14.11; RXNQT-4344)
   no enzyme is linked to this step in the database

Genes (8): AT2G20610, AT1G24100, AtSOT18, AtSOT16, AtSOT17, GS-OX3, GS-OX1, GS-OX2

Identifier: PWYQT-4472
Pathway class: Glucosinolate Biosynthesis
Linked pathways: 7-(methylsulfanyl)-2-oxoheptanoate -> aliphatic glucosinolate biosynthesis, side chain elongation cycle
Expected taxonomic range: Brassicales
References: PMID 19483696, 20303821, 18799661

Summary:
Glucosinolates are nitrogen and sulfur containing secondary metabolites found mainly in the order Capparales, which includes crop plants such as oilseed rape, and the model plant Arabidopsis of the Brassicaceae family. Glucosinolates play an important role in plant defense. They also give the typical sharp taste and odor to many members of the Brassicaceae family such as mustard. Glucosinolates are derived from amino acids including methionine, phenylalanine and tyrosine, or tryptophan and are grouped into aliphatic, aromatic, and indolic glucosinolates, respectively. Most of our knowledge on glucosinolate metabolism came from studies in Arabidopsis. Arabidopsis accumulates over 30 different glucosinolates, of which the majority are aliphatic glucosinolates derived from chain elongated methionine (range from homomethionine to hexahomomethionine) (compare aliphatic glucosinolate biosynthesis, side chain elongation cycle). The profile of these glucosinolates varies a lot among Arabidopsis ecotypes, a result of allelic variation of the genes involved in glucosinolate biosynthesis. The conversion of aldoxime to thiohydroximate in glucosinolate biosynthesis involves the incorporation of reduced sulfur. Cysteine was previously suggested to be the sulfur-donor. Recent evidence indicates, however, glutathione is more likely to be the sulfur-donating molecule [PMID 19483696].
